Suggested mechanism by which cAMP signaling reduces SIRT6 expression in lung cancer cells, resulting in augmented apoptosis
Cyclic AMP Signaling Reduces Sirtuin 6 Expression in Non-small Cell Lung Cancer Cells by Promoting Ubiquitin-Proteasomal Degradation via Inhibition of the Raf-MEK-ERK (Raf/Mitogen-activated Extracellular Signal-regulated Kinase/Extracellular Signal-regulated Kinase) Pathway. Eui-Jun Kim, et al. J Biol Chem. 2015 Apr 10;290(15):9604-9613. PMC4392263, FIGURE 8

A suggested mechanism by which cAMP signaling reduces SIRT6 expression in lung cancer cells, resulting in augmented apoptosis. The solid lines indicate proven signaling pathways, and the dotted lines indicate potential signaling pathways. GPCR, G-protein-coupled receptor; Ub, ubiquitin.
